SBML model, repository giangpth/ShapleyValueForBooleanNetwork: CD4+ T cell Differentiation

Publication: PMID 22871178

The model includes 38 components and 96 biochemical interactions that regulate the differentiation process of major T cell subtypes, i.e., Th1, Th2, Th17 and iTreg cells. Individual components of the model represent lineage-specifying transcription factors (Tbet, GATA3, RORγt, and Foxp3), STAT proteins, cytokines, their receptors, and other signaling molecules. The extracellular environment is represented in the model by eight cytokines and a (generic) TCR ligand known to play a role in T cell differentiation. PMID: 22871178

Compartments: extracellular; cytosol

Species
- TCR [extracellular]: symbol S_2; fixed. TRA T cell receptor alpha locus [ Homo sapiens (human) ] Gene Name: TRA NCBI Gene ID: 6955
- IL27 [extracellular]: symbol S_3; fixed. IL27 interleukin 27 [ Homo sapiens (human) ] UniProt ID: Q8NEV9 Gene Name: IL27 NCBI Gene ID: 246778 INFb in the extracellular environment.
- TGFb [extracellular]: symbol S_7; fixed. TGFB1 transforming growth factor beta 1 [ Homo sapiens (human) ] UniProt ID: P01137 Gene Name: TGFB1 NCBI Gene ID: 7040
- IL23 [extracellular]: symbol S_9; fixed. IL23A interleukin 23 subunit alpha [ Homo sapiens (human) ] UniProt ID: Q9NPF7 Gene Name: IL23A NCBI Gene ID: 51561
- IL4_e [extracellular]: symbol S_12; fixed. Interleukin 4 [Homo sapiens (human)] UniProt ID: P05112 Gene Name: IL4 NCBI Gene ID: 3565
- IFNg_e [extracellular]: symbol S_21; fixed. Interferon, gamma [Homo sapiens(human)] UniProt Accession ID: P01579 Gene Name: IFNG NCBI Gene ID: 3458
- IL18 [extracellular]: symbol S_25; fixed. Interleukin 18 [Homo sapiens(human)]
- IL6_e [extracellular]: symbol S_30; fixed. Interleukin 6 (interferon, beta 2) [Homo sapiens(human)] UniProt ID: P05231 Gene Name: IL6 Gene ID: 3569
- IL12 [extracellular]: symbol S_38; fixed. Interleukin 12. Generally produced by monocytes and dendritic cells (promotes development of Th1 cells) Interleukin 12A [Homo sapiens
- IFNgR [cytosol]: symbol S_1; initial 0; levels 0-1. interferon gamma receptor 1 [Homo sapiens
- IL21 [cytosol]: symbol S_4; initial 0; levels 0-1
- IL6R [cytosol]: symbol S_5; initial 0; levels 0-1. Interleukin 6 receptor [Homo sapiens(human)]
- STAT4 [cytosol]: symbol S_6; initial 0; levels 0-1. Signal transducer and activator of transcription 4 [Homo sapiens(human)]
- STAT5 [cytosol]: symbol S_8; initial 0; levels 0-1. Signal transducer and activator of transcription 5 Gene Name: STAT5 Gene ID: 100135887 The term "stat5" is typically inclusive of the two
- TGFbR [cytosol]: symbol S_10; initial 0; levels 0-1. Transforming growth factor, beta receptor 1 [Homo sapiens (human)]
- IL6 [cytosol]: symbol S_11; initial 0; levels 0-1. Interleukin 6 (interferon, beta 2) [Homo sapiens(human)]
- SOCS1 [cytosol]: symbol S_13; initial 0; levels 0-1. Suppressor of cytokine signaling 1 Uniprot ID: O15524 Gene Name: SOCS1
- GATA3 [cytosol]: symbol S_14; initial 0; levels 0-1. GATA binding protein 3 [Homo sapiens(human)] UniProt Accession ID: P23771
- IL18R [cytosol]: symbol S_15; initial 0; levels 0-1. Interleukin 18receptor 1 [Homo sapiens (human)]
- STAT3 [cytosol]: symbol S_16; initial 0; levels 0-1. signal transducer and activator of transcription 3 (acute-phase response factor) (STAT3) UniProt Accession ID: P40763 Gene Name: STAT3 Gene ID: 6774 signal tra
- Tbet [cytosol]: symbol S_17; initial 0; levels 0-1. T-box expressed in T cells T-box 21 (TBX21) UniProt Accession ID: Q9UL17
- IL2 [cytosol]: symbol S_18; initial 0; levels 0-1. Interleukin 2 [Homo sapiens (human)]
- RORgt [cytosol]: symbol S_19; initial 0; levels 0-1. RAR-related orphan receptor C [Homo sapiens (human)]
- NFkB [cytosol]: symbol S_20; initial 0; levels 0-1. Nuclear factor of kappa light polypeptide gene enhancer in B-cells 1 [Homo sapiens(human)] UniProt Accession ID: P19838
- STAT6 [cytosol]: symbol S_22; initial 0; levels 0-1. Signal transducer and activator of transcription 6, interleukin-4 induced [Homo sapiens(human)]
- IRAK [cytosol]: symbol S_23; initial 0; levels 0-1. Interleukin-1 receptor-associated kinase 1 [Homo sapiens (human)]
- Foxp3 [cytosol]: symbol S_24; initial 0; levels 0-1. Forkhead box P3 [Homo sapiens (human)]
- IL23R [cytosol]: symbol S_26; initial 0; levels 0-1. Interleukin 23receptor [Homo sapiens (human)]
- IL4 [cytosol]: symbol S_27; initial 0; levels 0-1. Interleukin 4 [Homo sapiens (human)]
- Jak1 [cytosol]: symbol S_28; initial 0; levels 0-1. Janus kinase 1
- IL4R [cytosol]: symbol S_29; initial 0; levels 0-1. Interleukin 4 receptor [Homo sapiens (human)] UniProt ID: P24394
- IL12R [cytosol]: symbol S_31; initial 0; levels 0-1. Interleukin 12 receptor, beta 1 [Homo sapiens(human)]
- STAT1 [cytosol]: symbol S_32; initial 0; levels 0-1. Signal transducer and activator of transcription 1 Uniport ID: P42224 Gene Name: STAT1
- IL2R [cytosol]: symbol S_33; initial 0; levels 0-1. Interleukin 2 receptor [Homo sapiens (human)]
- IFNg [cytosol]: symbol S_34; initial 0; levels 0-1. Interferon, gamma [Homo sapiens(human)] UniProt Accession ID: P01579 Gene
- IL17 [cytosol]: symbol S_35; initial 0; levels 0-1. Interleukin 17A [Homo sapiens(human)]
- IL21R [cytosol]: symbol S_36; initial 0; levels 0-1
- NFAT [cytosol]: symbol S_37; initial 0; levels 0-1. Nuclear factor of activated T-cells 5, tonicity-responsive [Homo sapiens (human)]

Logical rules
- IFNgR [cytosol]: level 1 if S_21 = 1 and S_37 = 1 or S_34 = 1 and S_37 = 1; otherwise 0
   inputs: IFNg [cytosol] (activates), NFAT [cytosol] (activates), IFNg_e [extracellular] (activates)
   IFNg receptor is activated by IFNg.
- IL21 [cytosol]: level 1 if S_16 = 1 and S_37 = 1; otherwise 0
   inputs: NFAT [cytosol] (activates), STAT3 [cytosol] (activates)
   IL21 is upregulated by STAT3.
- IL6R [cytosol]: level 1 if S_11 = 1 or S_30 = 1; otherwise 0
   inputs: IL6 [cytosol] (activates), IL6_e [extracellular] (activates)
   IL6 receptor is activated by IL6 [1,2]
- STAT4 [cytosol]: level 1 if S_31 = 1 and S_38 = 1 and not (S_14 = 1); otherwise 0
   inputs: IL12 [extracellular] (activates), GATA3 [cytosol] (inhibits), IL12R [cytosol] (activates)
   IL12R activates whereas GATA3 inhibits STAT4.
- STAT5 [cytosol]: level 1 if S_33 = 1; otherwise 0
   inputs: IL2R [cytosol] (activates)
   IL2R activates STAT5.
- TGFbR [cytosol]: level 1 if S_7 = 1 and S_37 = 1; otherwise 0
   inputs: TGFb [extracellular] (activates), NFAT [cytosol] (activates)
   TGF beta receptor is activated by TGFb. [2]
- IL6 [cytosol]: level 1 if S_19 = 1; otherwise 0
   inputs: RORgt [cytosol] (activates)
   IL6 is activated by RORgt.
- SOCS1 [cytosol]: level 1 if S_17 = 1 or S_32 = 1; otherwise 0
   inputs: Tbet [cytosol] (activates), STAT1 [cytosol] (activates)
   STAT1 or Tbet can activate SOCS1
- GATA3 [cytosol]: level 1 if S_8 = 1 and not (S_19 = 1 or S_24 = 1 or S_7 = 1 or S_17 = 1) or S_14 = 1 and not (S_17 = 1) or S_22 = 1 and S_37 = 1 and not (S_19 = 1 or S_24 = 1 or S_7 = 1 or S_17 = 1); otherwise 0
   inputs: RORgt [cytosol] (inhibits), TGFb [extracellular] (inhibits), STAT5 [cytosol] (activates), Foxp3 [cytosol] (inhibits), NFAT [cytosol] (activates), STAT6 [cytosol] (activates), GATA3 [cytosol] (activates), Tbet [cytosol] (inhibits)
   GATA3 is activated by STAT6 (and NFAT) or STAT5 or GATA3. GATA3 is inhibited by T-bet, RORgt, TGFb, or Foxp3.
- IL18R [cytosol]: level 1 if S_25 = 1 and S_38 = 1 and not (S_22 = 1); otherwise 0
   inputs: STAT6 [cytosol] (inhibits), IL12 [extracellular] (activates), IL18 [extracellular] (activates)
   IL18R is activated by IL18 and IL12, and inhibited by STAT6
- STAT3 [cytosol]: level 1 if S_26 = 1 or S_5 = 1 or S_36 = 1; otherwise 0
   inputs: IL6R [cytosol] (activates), IL23R [cytosol] (activates), IL21R [cytosol] (activates)
   STAT3 is activated by IL23R or IL6R or IL21R.
- Tbet [cytosol]: level 1 if S_17 = 1 and not (S_34 = 1) and not (S_38 = 1) and not (S_19 = 1 or S_24 = 1) or S_6 = 1 and not (S_19 = 1 or S_24 = 1) or S_32 = 1 and not (S_19 = 1 or S_24 = 1); otherwise 0
   inputs: RORgt [cytosol] (inhibits), IFNg [cytosol] (inhibits), STAT4 [cytosol] (activates), Foxp3 [cytosol] (inhibits), IL12 [extracellular] (inhibits), Tbet [cytosol] (activates), STAT1 [cytosol] (activates)
   Tbet is activated by STAT1 or Tbet. GATA3 inhibits Tbet.
- IL2 [cytosol]: level 1 if S_37 = 1 and S_20 = 1 and not (S_17 = 1); otherwise 0
   inputs: NFkB [cytosol] (activates), NFAT [cytosol] (activates), Tbet [cytosol] (inhibits)
   NFAT and NFkB cooperatively activate IL2.
- RORgt [cytosol]: level 1 if S_10 = 1 and (S_5 = 1 and S_16 = 1 or S_36 = 1 and S_16 = 1) and not (S_14 = 1 or S_24 = 1 or S_17 = 1); otherwise 0
   inputs: IL6R [cytosol] (activates), Foxp3 [cytosol] (inhibits), TGFbR [cytosol] (activates), IL21R [cytosol] (activates), GATA3 [cytosol] (inhibits), Tbet [cytosol] (inhibits), STAT3 [cytosol] (activates)
   RORgt is activated by TGFR in the presence of IL6- or IL21-activated STAT3, and inhibited by Tbet, GATA3, or Foxp3.
- NFkB [cytosol]: level 1 if S_23 = 1 and not (S_24 = 1); otherwise 0
   inputs: IRAK [cytosol] (activates), Foxp3 [cytosol] (inhibits)
- STAT6 [cytosol]: level 1 if S_29 = 1 and not (S_13 = 1 or S_34 = 1); otherwise 0
   inputs: IFNg [cytosol] (inhibits), SOCS1 [cytosol] (inhibits), IL4R [cytosol] (activates)
   STAT6 is activated by IL4, and inhibited by SOCS1 or IFNg.
- IRAK [cytosol]: level 1 if S_15 = 1; otherwise 0
   inputs: IL18R [cytosol] (activates)
   IRAK is activated by IL18R
- Foxp3 [cytosol]: level 1 if S_10 = 1 and not (S_5 = 1 and S_16 = 1 or S_14 = 1 or S_36 = 1) or S_8 = 1 and not (S_5 = 1 and S_16 = 1 or S_14 = 1 or S_36 = 1); otherwise 0
   inputs: IL6R [cytosol] (inhibits), STAT5 [cytosol] (activates), TGFbR [cytosol] (activates), IL21R [cytosol] (inhibits), GATA3 [cytosol] (inhibits), STAT3 [cytosol] (activates)
   Foxp3 is activate by STAT5, TGFbR, or Foxp3. It is inhibited by IL21R, IL6R (via STAT3), or GATA3. (Negative regulation is dominant over positive regulation)
- IL23R [cytosol]: level 1 if S_9 = 1 and S_16 = 1 and not (S_17 = 1) or S_16 = 1; otherwise 0
   inputs: IL23 [extracellular] (activates), Tbet [cytosol] (inhibits), STAT3 [cytosol] (activates)
   IL23 receptor is activated by IL23, and inhibited by T-bet.
- IL4 [cytosol]: level 1 if S_14 = 1 and S_37 = 1 and not (S_32 = 1); otherwise 0
   inputs: NFAT [cytosol] (activates), GATA3 [cytosol] (activates), STAT1 [cytosol] (inhibits)
   IL4 is activated by GATA3 and NFAT, and inihibited by STAT1.
- Jak1 [cytosol]: level 1 if S_1 = 1 and not (S_13 = 1); otherwise 0
   inputs: SOCS1 [cytosol] (inhibits), IFNgR [cytosol] (activates)
   Jak1 is activated by IFNgR1.
- IL4R [cytosol]: level 1 if S_12 = 1 or S_27 = 1 and not (S_13 = 1); otherwise 0
   inputs: SOCS1 [cytosol] (inhibits), IL4 [cytosol] (activates), IL4_e [extracellular] (activates)
   IL4 receptor is activated by IL4, and inhibited by SOCS1.
- IL12R [cytosol]: level 1 if S_38 = 1 and S_37 = 1 or S_17 = 1 or S_2 = 1 and not (S_14 = 1) or S_6 = 1 and not (S_14 = 1); otherwise 0
   inputs: TCR [extracellular] (activates), STAT4 [cytosol] (activates), NFAT [cytosol] (activates), IL12 [extracellular] (activates), Tbet [cytosol] (activates), GATA3 [cytosol] (inhibits)
   IL12 receptor is activated by IL12.
- STAT1 [cytosol]: level 1 if S_28 = 1 or S_3 = 1 and S_37 = 1; otherwise 0
   inputs: Jak1 [cytosol] (activates), NFAT [cytosol] (activates), IL27 [extracellular] (activates)
   STAT1 is activated by IFNgR OR IFNbR.
- IL2R [cytosol]: level 1 if S_18 = 1 and S_37 = 1; otherwise 0
   inputs: IL2 [cytosol] (activates), NFAT [cytosol] (activates)
   IL2R is activated when ILRalpha is expressed (via NFAT), and the receptor is bound to its ligand, IL2. (Other subunits of the receptor are assumed to be expressed)
- IFNg [cytosol]: level 1 if S_20 = 1 or S_6 = 1 and S_20 = 1 and S_37 = 1 and not (S_16 = 1 or S_22 = 1) or S_17 = 1 and not (S_16 = 1); otherwise 0
   inputs: STAT4 [cytosol] (activates), NFkB [cytosol] (activates), NFAT [cytosol] (activates), STAT6 [cytosol] (inhibits), Tbet [cytosol] (activates), STAT3 [cytosol] (inhibits)
   IFNg is produced by CD4+ T cells as a result of activation by Tbet (when NFAT is active) or STAT4 (when NFkB and NFAT are active). It is inhibited by STAT3 or STAT6. STAT6 is only dominant over STAT4.
- IL17 [cytosol]: level 1 if S_19 = 1 and not (S_32 = 1) or S_16 = 1 and S_35 = 1 and S_26 = 1 and not (S_8 = 1 or S_32 = 1); otherwise 0
   inputs: RORgt [cytosol] (activates), STAT5 [cytosol] (inhibits), IL23R [cytosol] (activates), IL17 [cytosol] (activates), STAT1 [cytosol] (inhibits), STAT3 [cytosol] (activates)
   ROR gamma t or IL23-activated STAT3 directly regulate TH-17 differentiation. Il17 is inhibited by STAT5, which is dominant over STAT3.
- IL21R [cytosol]: level 1 if S_4 = 1; otherwise 0
   inputs: IL21 [cytosol] (activates)
   IL21R is activated by IL21.
- NFAT [cytosol]: level 1 if S_2 = 1 and not (S_24 = 1); otherwise 0
   inputs: TCR [extracellular] (activates), Foxp3 [cytosol] (inhibits)
   TCR activates, and Foxp3 inhibits NFAT.